ZNF282
Organism: Homo sapiens
Identifier: Q9UDV7
Protein name: Zinc finger protein 282

Regulation collected from pathway and interaction resources:
Transcription factors without a cited paper, each regulates transcription of ZNF282: STAT1 [KEGG, PAZAR, DoRothEA confidence A]
Binding partners, no direction known: ZNF398 [HINT, IntAct; PMID 31403225, 33961781]

Intercellular roles and location: intracellular